KIF1B: innate immunity interactions
Curated in InnateDB. Organism: Homo sapiens.

- KIF1B interacts with ELAVL1 (physical association; KIF1B rna). anti bait coimmunoprecipitation, epithelial cell, cervical cancer cell line, PMID 19322201
- STARD13 interacts with KIF1B (physical association). two hybrid, PMID 14697242